Computer simulation of molecular recognition in biomolecular system: from in silico screening to generalized ensembles
Computer simulation of molecular recognition in biomolecular system: from in silico screening to generalized ensembles. Yoshifumi Fukunishi, et al. Biophys Rev. 2022 Nov 28 ;14(6):1423-1447. PMC9703445, F1

Schematic representation of systems biology, medication by drug molecules, and difficulty. Genome, transcriptome, proteome, pathway analysis, and atomic-level molecular simulation enable us to find and analyze new understandings of life and new medications
